Camphor
Apis mellifera, Comparative Toxicogenomics Database, MeSH D002164

Camphor results in increased activity of protein:
- HSTRPA (PMID 29445768)

Interactions in context:
- [Camphor results in increased activity of HSTRPA protein] which results in increased uptake of Calcium (PMID 29445768)
